# Inclisiran (USAN/INN)
KEGG drug D11931
Also called: Leqvio (TN)

Properties
* Formula: C529H707F12N176O316P43S6
* Exact mass: 16331.1514
* Mol weight: 16339.52
* Type: RNA interference (RNAi) drug

Efficacy
* Antihyperlipidemic, Translation inhibitor

Diseases
* Heterozygous familial hypercholesterolemia
* Atherosclerotic cardiovascular disease

Targets
* PCSK9 (mRNA)

Pathways of the targets
* Cholesterol metabolism (hsa04979)

Class
* Hypolipidemic agent
* DG01946  Hypolipidemic agent
* DG03128  Anti-PCSK9 antibody and siRNA

Classification
* Anatomical Therapeutic Chemical (ATC) classification > C CARDIOVASCULAR SYSTEM > C10 LIPID MODIFYING AGENTS > C10A LIPID MODIFYING AGENTS, PLAIN > C10AX Other lipid modifying agents > C10AX16 Inclisiran
* Drug groups > Hypolipidemic agent > DG01946  Hypolipidemic agent > DG03128  Anti-PCSK9 antibody and siRNA > DG03216  Inclisiran
* Target-based classification of drugs > Peptidases and inhibitors > Serine peptidases > Subtilisin family > PCSK9
* New drug approvals in Europe [br08329.html] > European public assessment reports (EPAR) authorised medicine
* New drug approvals in the USA, Europe and Japan [br08328.html] > Approval dates by FDA, EMA and PMDA

Comment
* Treatment of hypercholesterolemia
* ATC code: C10AX16
* Chemical structure group: DG03216
* Product (DG03216): D12293<JP/US>

Cross-references
* CAS: 1639324-58-5
* PubChem: 497620344
* ChEBI: 176399
